Reaction: Dodecanoyl-ACP (MNXM726235) + Pseudomonas aeruginosa Lipid A precursor (MNXM9063) + 2-hydroxydodecanoyl-[acyl-carrier protein] (MNXM9839) = 2 ACP (MNXM740696) + Pseudomonas aeruginosa Lipid A (MNXM9062)
Not balanced or not checked.
Compounds:
- Dodecanoyl-ACP (MNXM726235; seedM:cpd11468)
- Pseudomonas aeruginosa Lipid A precursor (MNXM9063; seedM:cpd17068)
- 2-hydroxydodecanoyl-[acyl-carrier protein] (MNXM9839; seedM:cpd17046)
- ACP (MNXM740696; seedM:cpd11493)
- Pseudomonas aeruginosa Lipid A (MNXM9062; seedM:cpd17066)

The same reaction in each source database:
- ModelSEED: Dodecanoyl-ACP + 2-hydroxydodecanoyl-[acyl-carrier protein] + Pseudomonas aeruginosa Lipid A precursor = 2 ACP + Pseudomonas aeruginosa Lipid A

Names: Pseudomonas Lipid A Reaction; PA_LIPDA

Source identifiers: ModelSEED rxn13872
MetaNetX MNXR137785
